# Juvenile Spinal Muscular Atrophy
Organism: Homo sapiens
Source: DisGeNet, disease

Members (3):
1. DYNC1H1, NAIP, SMN1